PSAP PMID:26312487
Organism: Homo sapiens
Type: Gene Ontology causal activity model
Gene products: GRN, PSAP

Activities:
1. protein binding, enabled by PSAP [physical interaction: PMID 26312487]
   input: GRN [PMID 26312487]
2. protein binding, enabled by GRN [physical interaction: PMID 26312487]
   input: PSAP [PMID 26312487]